Pathway figure: Genes in the mitochondrial fatty acid oxidation (FAO) pathway that have been studied for links to T2DM
Paper: Metabolic Pathways at the Crossroads of Diabetes and Inborn Errors. Eric S. Goetzman, et al. J Inherit Metab Dis. 2018 Jan;41(1):5-17. PMC6757345, F1

Caption: Fatty acids are carried across the mitochondrial membrane by the carnitine system consisting of carnitine palmitoyltransferase-1 (isoforms a and b) and 2 (CPT1a, CPT1b, CPT2) working with carnitine acylcarnitine translocase (CACT). Under pathologic conditions transport can be reversed to release acylcarnitines from mitochondria. Beta-oxidation consists of four enzymatic steps. Step one is conducted by short-chain, medium-chain, long-chain, and very long-chain acyl-CoA dehydrogenases (SCAD, MCAD, LCAD, VLCAD). For long-chain substrates steps 2–4 are conducted by mitochondrial trifunctional protein (TFP) while for shorter substrates these steps are catalyzed by separate enzymes, including the enoyl-CoA hydratases (ECH, ECHS1), the hydroxacyl-CoA dehydrogenases (HCDH, HCDH2), and finally, the thiolases (MKT, ACAT1). The genes indicated in red font have been studied for loss-of-function or gain-of-function relationships to insulin resistance and T2DM phenotypes. See and text for details.
